pyruvate fermentation to acetate and lactate II

Organisms with evidence: Salmonella enterica subsp. enterica serovar Typhimurium str. LT2, Acetoanaerobium sticklandii, Escherichia coli str. K-12 substr. MG1655, Thermotoga maritima, Clostridium acetobutylicum ATCC 824, Chlamydomonas reinhardtii, Clostridium kluyveri, Mycoplasmoides pneumoniae M129, Methanosarcina thermophila, Fructilactobacillus sanfranciscensis, Clostridium acetobutylicum, Paracoccus denitrificans, Roseovarius nubinhibens ISM, Sulfurisphaera tokodaii str. 7, Methanothermobacter thermautotrophicus str. Delta H, Trichomonas vaginalis, Hydrogenobacter thermophilus, Pyrococcus furiosus, Methanococcus maripaludis, Bifidobacterium longum, Rattus norvegicus, Streptococcus mutans, Lacticaseibacillus casei
Source: MetaCyc
The source copy stores no step order; order and directions below are inferred from shared metabolites.

Steps:
1. ATP + acetate <=> ADP + acetyl phosphate (EC 2.7.2.15, 2.7.2.1; ACETATEKIN-RXN)
   enzyme: acetate kinase [Salmonella enterica], encoded by eutP (STM2469), eutQ (STM2468)
   enzyme: acetate kinase, gene not recorded
   enzyme: acetate kinase [[Clostridium] sticklandii], encoded by ackA (E3PRH0)
   enzyme: acetate kinase [Escherichia coli], encoded by purT (b1849); located in cytosol
   enzyme: acetate kinase [Thermotoga maritima], encoded by ackA (TM_0274); cofactors: Mn2+; located in cytosol
   enzyme: acetate kinase [Clostridium acetobutylicum], encoded by ackA (CA_C1743); cofactors: Mn2+; inhibited by p-hydroxymercuribenzoate, Hg2+
   enzyme: acetate kinase, gene not recorded (protein Ack); cofactors: Mg2+; inhibited by phenylglyoxal, diethylpyrocarbonate
   enzyme: acetate kinase, gene not recorded; activated by Mg2+ (allosteric)
   enzyme: acetate kinase [Escherichia coli], encoded by ackA (b2296); cofactors: Mg2+; inhibited by p-chloromercuribenzoate; located in cytosol
   enzyme: acetate kinase [Chlamydomonas reinhardtii], encoded by ACK1 (A8J000); located in chloroplast
   enzyme: acetate kinase [Clostridium kluyveri], encoded by ackA (CKL_1391)
   enzyme: acetate kinase [Mycoplasma pneumoniae], encoded by ackA (MPN_533); located in cytosol
   enzyme: acetate kinase [Methanosarcina thermophila], encoded by ack
2. acetyl phosphate + coenzyme A <=> phosphate + acetyl-CoA (EC 2.3.1.8; PHOSACETYLTRANS-RXN)
   enzyme: phosphotransacetylase [Lactobacillus sanfranciscensis], encoded by pta (Q9F1X6)
   enzyme: phosphotransacetylase [Clostridium acetobutylicum], encoded by pta (CA_C1742); activated by K+, ammonium; inhibited by Na+
   enzyme: phosphate acetyltransferase [Escherichia coli], encoded by pta (b2297); activated by phosphoenolpyruvate, pyruvate; inhibited by NADH (noncompetitive), pyruvate, NADPH (noncompetitive), phosphoenolpyruvate, ATP (noncompetitive), ADP (noncompetitive); located in cytosol
   enzyme: phosphotransacetylase, gene not recorded; cofactors: K+; inhibited by phosphate, Na+, sulfate, arsenate
   enzyme: phosphate acetyltransferase [Mycoplasma pneumoniae], encoded by pta (MPN_428); located in cytosol
   enzyme: phosphotransacetylase, gene not recorded
   enzyme: phosphate acetyltransferase [Paracoccus denitrificans], encoded by pta (P39197)
   enzyme: phosphate acetyltransferase, gene not recorded
   enzyme: phosphate acetyltransferase [Roseovarius nubinhibens], encoded by pta (A3SR26)
   enzyme: phosphate acetyltransferase [Escherichia coli], encoded by eutD (b2458); activated by pyruvate; located in cytosol
   enzyme: phosphate acetyltransferase [Chlamydomonas reinhardtii], encoded by PAT2 (A8IZZ9); located in chloroplast
   enzyme: phosphate acetyltransferase [Thermotoga maritima], encoded by pta (TM_1130); activated by Mg2+, ammonium chloride; inhibited by ammonium sulfate; located in cytosol
   enzyme: phosphate acetyltransferase [Salmonella enterica], encoded by pduL (STM2047)
   enzyme: phosphate acetyltransferase [Clostridium kluyveri], encoded by pta (A5N801)
   enzyme: phosphate acetyltransferase [Methanosarcina thermophila], encoded by pta; located in plasma membrane
3. acetyl-CoA + CO2 + 2 reduced ferredoxin [iron-sulfur] cluster + H+ <=> pyruvate + coenzyme A + 2 oxidized ferredoxin [iron-sulfur] cluster (EC 1.2.7.1; PYRUFLAVREDUCT-RXN)
   enzyme: pyruvate:ferredoxin oxidoreductase [Sulfolobus tokodaii], encoded by ST2300 (P72578); cofactors: a [4Fe-4S] iron-sulfur cluster, thiamine diphosphate, Mg2+
   enzyme: pyruvate synthase [Methanothermobacter thermautotrophicus], encoded by porA (MTH_1739) + porB (MTH_1738) + porC (MTH_1740) + porD (MTH_1740.1); cofactors: a [4Fe-4S] iron-sulfur cluster
   enzyme: pyruvate:ferredoxin oxidoreductase, gene not recorded; cofactors: thiamine diphosphate
   enzyme: pyruvate synthase, gene not recorded
   enzyme: pyruvate:ferredoxin oxidoreductase, gene not recorded (protein α subunit + β subunit); cofactors: a [4Fe-4S] iron-sulfur cluster, thiamine diphosphate; inhibited by coenzyme A (competitive)
   enzyme: pyruvate-ferredoxin oxidoreductase, gene not recorded
   enzyme: pyruvate:ferredoxin oxidoreductase [Thermotoga maritima], encoded by porA (TM_0017) + porB (TM_0018) + porC (TM_0015) + porD (TM_0016); cofactors: a [2Fe-2S] iron-sulfur cluster, a [4Fe-4S] iron-sulfur cluster, thiamine diphosphate; inhibited by nitrite
   enzyme: pyruvate:ferredoxin oxidoreductase [Trichomonas vaginalis], encoded by pfoA (Q27088); cofactors: a [4Fe-4S] iron-sulfur cluster, thiamine diphosphate; inhibited by acetyl-CoA (competitive)
   enzyme: pyruvate synthase [Clostridium acetobutylicum], encoded by pfoA (Q97GY6); cofactors: thiamine diphosphate; inhibited by coenzyme A
   enzyme: pyruvate-ferredoxin oxidoreductase, gene not recorded (protein pyruvate-ferredoxin oxidoreductase subunit); cofactors: thiamine, an iron-sulfur cluster
   enzyme: pyruvate:ferredoxin oxidoreductase [Hydrogenobacter thermophilus], encoded by porA (Q9LBF9) + porB (Q9LBF8) + porG (Q9LBF7) + porD (Q9LBG0)
   enzyme: pyruvate ferredoxin oxidoreductase, gene not recorded (protein pyruvate ferredoxin oxidoreductase α subunit + pyruvate ferredoxin oxidoreductase β subunit + pyruvate ferredoxin oxidoreductase δ subunit + pyruvate ferredoxin oxidoreductase γ subunit)
   enzyme: pyruvate:ferredoxin oxidoreductase, gene not recorded
   enzyme: pyruvate synthase [Pyrococcus furiosus], encoded by porG, porD, porB, porA
   enzyme: pyruvate synthase [Hydrogenobacter thermophilus], encoded by porE
   enzyme: pyruvate synthase [Methanococcus maripaludis], encoded by porD, porC, porB, porA
   enzyme: pyruvate synthase [Chlamydomonas reinhardtii], encoded by PFR1
4. pyruvate + NADH + H+ <=> (S)-lactate + NAD+ (EC 1.1.1.27; L-LACTATE-DEHYDROGENASE-RXN)
   enzyme: L-lactate dehydrogenase [Bifidobacterium longum], encoded by ldh2 (BLLJ_1290); activated by β-D-fructose 1,6-bisphosphate (allosteric)
   enzyme: lactate dehydrogenase [Rattus norvegicus], encoded by Ldha (P04642)
   enzyme: L-lactate dehydrogenase, gene not recorded; activated by glycerol 2-phosphate, 3-phospho-D-glycerate; inhibited by ADP, UTP, NAD+, GTP, oxalate, ATP, phosphoenolpyruvate
   enzyme: L-lactate dehydrogenase [Mycoplasma pneumoniae], encoded by ldh (MPN_674)
   enzyme: L-lactate dehydrogenase [Streptococcus mutans], encoded by ldh (SMU_1115); activated by β-D-fructose 1,6-bisphosphate (allosteric); inhibited by oxamate (competitive)
   enzyme: L-lactate dehydrogenase [Lactobacillus casei], encoded by ldh (P00343); cofactors: NAD+; activated by β-D-fructose 1,6-bisphosphate (allosteric); inhibited by ADP, D-gluconate 6-phosphate, glycerone phosphate, ATP
   enzyme: L-lactate dehydrogenase, gene not recorded (protein Ldh); activated by β-D-fructose 1,6-bisphosphate; inhibited by Mn2+, Co2+, Zn2+, Cd2+
   enzyme: L-lactate dehydrogenase [Thermotoga maritima], encoded by ldh

Genes (22): eutP, ackA, purT, ACK1, eutQ, ack, pta, eutD, PAT2, pduL, ST2300, porA, porB, porC, porD, pfoA, porG, porE, PFR1, ldh2, Ldha, ldh

Identifier: PWY-5100
Synonyms: pyruvic acid fermentation to acetic acid and lactic acid II
Pathway class: Pyruvate Fermentation to Acetate; Pyruvate Fermentation to Lactate
Sub-pathways: pyruvate fermentation to (S)-lactate; pyruvate fermentation to acetate I
Linked pathways: pyruvate -> glycolysis III (from glucose)
Expected taxonomic range: Bacteria
